Compound: MGK 264
KEGG compound C18795
Also called: N-Octylbicycloheptene dicarboximide

Properties
* Formula: C17H25NO2
* Exact mass: 275.1885
* Mol weight: 275.39

Classification
* Pesticides > Pesticides > Others > Insect repellents

Cross-references
* CAS: 113-48-4
* PubChem: 124489469
